Olr1: innate immunity interactions
Curated in InnateDB. Organism: Mus musculus.

- Egr2 interacts with Olr1 (physical association; Olr1 dna). chromatin immunoprecipitation assay, CD4-positive helper T cell, lymphoid tissue, PMID 23548837
- Stat4 interacts with Olr1 (transcriptional regulation; Olr1 dna). chromatin immunoprecipitation array, CD4-positive helper T cell, PMID 19710469